RCBTB2: innate immunity interactions
Curated in InnateDB. Organism: Homo sapiens.

- ZNF558 interacts with RCBTB2 (physical association). anti tag coimmunoprecipitation, epithelial cell, embryonic kidney cell line, PMID 26186194